Possible Homo sapiens genes, matched automatically to the figure's text: CYP27A1, CYP7B1, HSD3B7, CYP8B1

Caption: Model for regulation of expression/activity of multiple P450s by AKR1D1. Cholesterol is converted to CA and CDCA via a classic pathway (starting with CYP7A1) and an alternative pathway (starting with CYP27A1). Both bile acid synthesis pathways include AKR1D1-mediated catalysis of the 5β-reduction of bile acid intermediates. These 5β-reduced intermediates are finally converted to the primary bile acids CDCA and CA, which can serve as endogenous ligands of nuclear receptors PXR and CAR that upon activation can regulate the transcription of multiple P450s including CYP3A, CYP2C9, and CYP2C19. CA, cholic acid.
Paper: Genetic Variation in Aldo-Keto Reductase 1D1 (AKR1D1) Affects the Expression and Activity of Multiple Cytochrome P450s. Amarjit S. Chaudhry, et al. Drug Metab Dispos. 2013 Aug;41(8):1538-1547. PMC4162005, Fig. 1
Pathway figure: Model for regulation of expression/activity of multiple P450s by AKR1D1
